Acetaminophen (part 5 of 6)
Rattus norvegicus, Comparative Toxicogenomics Database, MeSH D000082

- Acetylcysteine inhibits the reaction [Acetaminophen results in increased alkaline phosphatase activity], in Plasma (PMID 20804811)
- chrysin inhibits the reaction [Acetaminophen results in increased alkaline phosphatase activity], in Serum (PMID 28682524, 31625388)
- Curcumin inhibits the reaction [Acetaminophen results in decreased alkaline phosphatase activity], in Liver (PMID 20804811)
- Curcumin inhibits the reaction [Acetaminophen results in increased alkaline phosphatase activity], in Plasma (PMID 20804811)
- Quercetin inhibits the reaction [Acetaminophen results in decreased alkaline phosphatase activity], in Liver (PMID 20804811)
- Quercetin inhibits the reaction [Acetaminophen results in increased alkaline phosphatase activity], in Plasma (PMID 20804811)
- Silymarin inhibits the reaction [Acetaminophen results in increased alkaline phosphatase activity], in Serum (PMID 31625388)
- [Clay affects amide metabolic process] which results in decreased abundance of Acetaminophen, in Kidney (PMID 34517062)
- [Clay affects amide metabolic process] which results in increased abundance of Acetaminophen, in Liver (PMID 34517062)
- [ershiwuwei shanhu affects amide metabolic process] which results in decreased abundance of Acetaminophen, in Kidney (PMID 34517062)
- Acetaminophen affects amino acid biosynthetic process, in Plasma (PMID 32479839)
- [Acetaminophen affects amino acid biosynthetic process] which affects the abundance of Spermidine, in Plasma (PMID 32479839)
- [Acetaminophen affects amino acid biosynthetic process] which results in decreased abundance of Asparagine, in Plasma (PMID 32479839)
- [Acetaminophen affects amino acid biosynthetic process] which results in decreased abundance of Glycine, in Plasma (PMID 32479839)
- [Acetaminophen affects amino acid biosynthetic process] which results in decreased abundance of Sarcosine, in Plasma (PMID 32479839)
- [Acetaminophen affects amino acid biosynthetic process] which results in decreased abundance of Serine, in Plasma (PMID 32479839)
- [Acetaminophen affects amino acid biosynthetic process] which results in increased abundance of Creatinine, in Plasma (PMID 32479839)
- [[Plasticizers co-treated with Fungicides, Industrial co-treated with Linuron co-treated with enzacamene co-treated with octylmethoxycinnamate co-treated with Dichlorodiphenyl Dichloroethylene co-treated with butylparaben co-treated with Acetaminophen] affects ovarian follicle development] which results in decreased antral ovarian follicle growth, in Ovarian Follicle (PMID 34383603)
- Acetaminophen results in increased apoptotic chromosome condensation, in Hepatocytes (PMID 32909844)
- Acetaminophen results in increased apoptotic DNA fragmentation, in Neuroglia, Cell Line, Tumor (PMID 11562448)
- Acetaminophen results in increased apoptotic DNA fragmentation, in Hepatocytes (PMID 22885820)
- S-methylisothiopseudouronium inhibits the reaction [Acetaminophen results in increased apoptotic DNA fragmentation], in Hepatocytes (PMID 22885820)
- Acetaminophen results in decreased apoptotic process, in Prosencephalon (PMID 20079345)
- [Acetaminophen results in increased activity of CASP3 protein] which results in increased apoptotic process, in Neuroglia, Cell Line, Tumor (PMID 11562448)
- Acetaminophen results in increased apoptotic process, in Hepatocytes (PMID 33350580)
- Acetaminophen results in increased apoptotic process, in Neuroglia, Cell Line, Tumor (PMID 11562448)
- Acetaminophen results in increased apoptotic process, in Cerebral Cortex, Neurons (PMID 21170329)
- [Acetaminophen results in increased expression of BAX protein] which results in increased apoptotic process, in Neuroglia, Cell Line, Tumor (PMID 11562448)
- benzoylcarbonyl-aspartyl-glutamyl-valyl-aspartyl-fluoromethyl ketone inhibits the reaction [[Acetaminophen results in increased activity of CASP3 protein] which results in increased apoptotic process], in Neuroglia, Cell Line, Tumor (PMID 11562448)
- MAP2K4 mutant form inhibits the reaction [Acetaminophen results in increased apoptotic process], in Neuroglia, Cell Line, Tumor (PMID 11562448)
- MAPK8 mutant form inhibits the reaction [Acetaminophen results in increased apoptotic process], in Neuroglia, Cell Line, Tumor (PMID 11562448)
- YH 439 inhibits the reaction [Acetaminophen results in increased apoptotic process], in Neuroglia, Cell Line, Tumor (PMID 11562448)
- Acetaminophen affects calcium ion homeostasis, in Liver (PMID 33350580)
- Curcumin inhibits the reaction [Acetaminophen affects calcium ion homeostasis], in Liver (PMID 33350580)
- Acetaminophen results in increased cell death, in Liver, Hepatocytes (PMID 25660481)
- Acetaminophen results in increased cell death, in Kidney Tubules, Proximal, Cell Line (PMID 26767949)
- morin inhibits the reaction [Acetaminophen results in increased cell death], in Kidney Tubules, Proximal, Cell Line (PMID 26767949)
- Acetaminophen inhibits the reaction [2-Acetylaminofluorene results in increased cell population proliferation], in Hepatocytes (PMID 18090125)
- Acetaminophen results in decreased cell population proliferation, in Hepatocytes (PMID 3421998)
- Acetaminophen affects cellular metabolic process, in Kidney Tubules, Proximal, Epithelial Cells (PMID 33387578)
- [Acetaminophen affects cellular metabolic process] which affects the secretion of Histidine, in Kidney Tubules, Proximal, Epithelial Cells (PMID 33387578)
- [Acetaminophen affects cellular metabolic process] which results in decreased secretion of Tryptophan, in Kidney Tubules, Proximal, Epithelial Cells (PMID 33387578)
- [Acetaminophen affects cellular metabolic process] which results in increased secretion of 3,6-anhydrogalactose, in Kidney Tubules, Proximal, Epithelial Cells (PMID 33387578)
- [Acetaminophen affects cellular metabolic process] which results in increased secretion of Glycine, in Kidney Tubules, Proximal, Epithelial Cells (PMID 33387578)
- [Acetaminophen affects cellular metabolic process] which results in increased secretion of Maltose, in Kidney Tubules, Proximal, Epithelial Cells (PMID 33387578)
- [Acetaminophen affects cellular metabolic process] which results in increased secretion of margaric acid, in Kidney Tubules, Proximal, Epithelial Cells (PMID 33387578)
- [Acetaminophen affects cellular metabolic process] which results in increased secretion of Niacin, in Kidney Tubules, Proximal, Epithelial Cells (PMID 33387578)
- [Acetaminophen affects cellular metabolic process] which results in increased secretion of Palmitic Acid, in Kidney Tubules, Proximal, Epithelial Cells (PMID 33387578)
- [Acetaminophen affects cellular metabolic process] which results in increased secretion of Pantothenic Acid, in Kidney Tubules, Proximal, Epithelial Cells (PMID 33387578)
- Acetaminophen affects cholesterol metabolic process, in Serum (PMID 32909844, 33350580)
- [Acetaminophen affects cholesterol metabolic process] which results in decreased abundance of Cholesterol, HDL, in Serum (PMID 32909844)
- [Acetaminophen affects cholesterol metabolic process] which results in increased abundance of Cholesterol, in Serum (PMID 32909844, 33350580)
- [Acetaminophen affects cholesterol metabolic process] which results in increased abundance of Cholesterol, LDL, in Serum (PMID 32909844)
- Fatty Acids, Omega-3 affects the reaction [[Acetaminophen affects cholesterol metabolic process] which results in increased abundance of Cholesterol], in Serum (PMID 32909844)
- Fatty Acids, Omega-3 inhibits the reaction [[Acetaminophen affects cholesterol metabolic process] which results in increased abundance of Cholesterol, HDL], in Serum (PMID 32909844)
- Fatty Acids, Omega-3 inhibits the reaction [[Acetaminophen affects cholesterol metabolic process] which results in increased abundance of Cholesterol, LDL], in Serum (PMID 32909844)
- Silymarin affects the reaction [[Acetaminophen affects cholesterol metabolic process] which results in increased abundance of Cholesterol], in Serum (PMID 32909844)
- Silymarin inhibits the reaction [[Acetaminophen affects cholesterol metabolic process] which results in increased abundance of Cholesterol, HDL], in Serum (PMID 32909844)
- Silymarin inhibits the reaction [[Acetaminophen affects cholesterol metabolic process] which results in increased abundance of Cholesterol, LDL], in Serum (PMID 32909844)
- Acetaminophen affects creatinine metabolic process, in Serum (PMID 31777137, 35020164)
- [Acetaminophen affects creatinine metabolic process] which results in increased abundance of Creatinine, in Serum (PMID 31777137, 35020164)
- Acetylcysteine inhibits the reaction [[Acetaminophen affects creatinine metabolic process] which results in increased abundance of Creatinine], in Serum (PMID 35020164)
- [boric acid results in increased abundance of Boron] inhibits the reaction [[Acetaminophen affects creatinine metabolic process] which results in increased abundance of Creatinine], in Serum (PMID 35020164)
- nobiletin inhibits the reaction [[Acetaminophen affects creatinine metabolic process] which results in increased abundance of Creatinine], in Serum (PMID 31777137)
- Acetaminophen results in decreased cytochrome-c oxidase activity, in Kidney Tubules, Proximal, Cell Line (PMID 26767949)
- morin inhibits the reaction [Acetaminophen results in decreased cytochrome-c oxidase activity], in Kidney Tubules, Proximal, Cell Line (PMID 26767949)
- Acetaminophen results in increased detection of oxidative stress, in Liver (PMID 22885820, 32909844)
- [Acetaminophen results in increased detection of oxidative stress] which results in decreased abundance of Glutathione, in Liver (PMID 32909844)
- [Acetaminophen results in increased detection of oxidative stress] which results in increased abundance of Malondialdehyde, in Liver (PMID 32909844)
- Fatty Acids, Omega-3 affects the reaction [[Acetaminophen results in increased detection of oxidative stress] which results in decreased abundance of Glutathione], in Liver (PMID 32909844)
- Fatty Acids, Omega-3 inhibits the reaction [[Acetaminophen results in increased detection of oxidative stress] which results in increased abundance of Malondialdehyde], in Liver (PMID 32909844)
- Silymarin affects the reaction [[Acetaminophen results in increased detection of oxidative stress] which results in decreased abundance of Glutathione], in Liver (PMID 32909844)
- Silymarin affects the reaction [[Acetaminophen results in increased detection of oxidative stress] which results in increased abundance of Malondialdehyde], in Liver (PMID 32909844)
- S-methylisothiopseudouronium inhibits the reaction [Acetaminophen results in increased detection of oxidative stress], in Liver (PMID 22885820)
- [[Plasticizers co-treated with Fungicides, Industrial co-treated with Linuron co-treated with enzacamene co-treated with octylmethoxycinnamate co-treated with Dichlorodiphenyl Dichloroethylene co-treated with butylparaben co-treated with Acetaminophen] affects estrous cycle] which results in decreased diestrus, in Ovary (PMID 34383603)
- [Plasticizers co-treated with Fungicides, Industrial co-treated with Linuron co-treated with enzacamene co-treated with octylmethoxycinnamate co-treated with Dichlorodiphenyl Dichloroethylene co-treated with butylparaben co-treated with Acetaminophen] affects estrous cycle, in Ovary (PMID 34383603)
- [[Plasticizers co-treated with Fungicides, Industrial co-treated with Linuron co-treated with enzacamene co-treated with octylmethoxycinnamate co-treated with Dichlorodiphenyl Dichloroethylene co-treated with butylparaben co-treated with Acetaminophen] affects estrous cycle] which results in decreased proestrus, in Ovary (PMID 34383603)
- [[Plasticizers co-treated with Fungicides, Industrial co-treated with Linuron co-treated with enzacamene co-treated with octylmethoxycinnamate co-treated with Dichlorodiphenyl Dichloroethylene co-treated with butylparaben co-treated with Acetaminophen] affects estrous cycle] which results in increased estrus, in Ovary (PMID 34383603)
- Acetaminophen affects extracellular exosome assembly, in Hepatocytes (PMID 26962055)
- Acetaminophen affects fatty acid metabolic process, in Serum (PMID 23239188)
- [[Plasticizers co-treated with Fungicides, Industrial co-treated with Linuron co-treated with enzacamene co-treated with octylmethoxycinnamate co-treated with Dichlorodiphenyl Dichloroethylene co-treated with butylparaben co-treated with Acetaminophen] affects ovarian follicle development] which results in increased female germ-line cyst formation, in Ovarian Follicle (PMID 34383603)
- [[Plasticizers co-treated with Fungicides, Industrial co-treated with Linuron co-treated with enzacamene co-treated with octylmethoxycinnamate co-treated with Dichlorodiphenyl Dichloroethylene co-treated with butylparaben co-treated with Acetaminophen] affects ovarian follicle development] which results in increased germ cell development, in Ovarian Follicle (PMID 34383603)
- Acetaminophen inhibits the reaction [Chloroquine results in increased glomerular filtration], in Kidney (PMID 12721325)
- Acetaminophen affects glutathione biosynthetic process, in Liver (PMID 31777137)
- Acetaminophen affects glutathione biosynthetic process, in Kidney (PMID 31777137)
- [Acetaminophen affects glutathione biosynthetic process] which results in decreased abundance of Glutathione, in Liver (PMID 31777137)
- [Acetaminophen affects glutathione biosynthetic process] which results in decreased abundance of Glutathione, in Kidney (PMID 31777137)
- Acetaminophen results in decreased glutathione biosynthetic process, in Liver (PMID 20804811, 24910983, 28682524)
- Acetaminophen results in decreased glutathione biosynthetic process, in Placenta (PMID 24631341)
- Acetaminophen results in decreased glutathione biosynthetic process, in Kidney Tubules, Proximal, Cell Line (PMID 26767949)
- Acetaminophen results in decreased glutathione biosynthetic process, in Kidney (PMID 20804811, 26767949)
- Acetaminophen results in decreased glutathione biosynthetic process, in Lung (PMID 20804811)
- Acetylcysteine inhibits the reaction [Acetaminophen results in decreased glutathione biosynthetic process], in Liver (PMID 20804811)
- Acetylcysteine inhibits the reaction [Acetaminophen results in decreased glutathione biosynthetic process], in Kidney (PMID 20804811)
- Acetylcysteine inhibits the reaction [Acetaminophen results in decreased glutathione biosynthetic process], in Lung (PMID 20804811)
- chrysin inhibits the reaction [Acetaminophen results in decreased glutathione biosynthetic process], in Liver (PMID 28682524)
- Curcumin inhibits the reaction [Acetaminophen results in decreased glutathione biosynthetic process], in Liver (PMID 20804811)
- Curcumin inhibits the reaction [Acetaminophen results in decreased glutathione biosynthetic process], in Kidney (PMID 20804811)
- Curcumin inhibits the reaction [Acetaminophen results in decreased glutathione biosynthetic process], in Lung (PMID 20804811)
- morin inhibits the reaction [Acetaminophen results in decreased glutathione biosynthetic process], in Kidney Tubules, Proximal, Cell Line (PMID 26767949)
- N-(2-(4-bromocinnamylamino)ethyl)-5-isoquinolinesulfonamide promotes the reaction [Acetaminophen results in decreased glutathione biosynthetic process], in Liver (PMID 24910983)
- nobiletin inhibits the reaction [[Acetaminophen affects glutathione biosynthetic process] which results in decreased abundance of Glutathione], in Liver (PMID 31777137)
- nobiletin inhibits the reaction [[Acetaminophen affects glutathione biosynthetic process] which results in decreased abundance of Glutathione], in Kidney (PMID 31777137)
- Quercetin inhibits the reaction [Acetaminophen results in decreased glutathione biosynthetic process], in Liver (PMID 20804811)
- Quercetin inhibits the reaction [Acetaminophen results in decreased glutathione biosynthetic process], in Kidney (PMID 20804811)
- Quercetin inhibits the reaction [Acetaminophen results in decreased glutathione biosynthetic process], in Lung (PMID 20804811)
- Acetaminophen affects glutathione metabolic process, in Liver (PMID 29441826, 33350580, 33882750)
- [Acetaminophen affects glutathione metabolic process] which results in decreased abundance of Glutathione, in Liver (PMID 29441826, 33350580, 33882750)
- Acetylcysteine inhibits the reaction [[Acetaminophen affects glutathione metabolic process] which results in decreased abundance of Glutathione], in Liver (PMID 33882750)
- Amlodipine inhibits the reaction [[Acetaminophen affects glutathione metabolic process] which results in decreased abundance of Glutathione], in Liver (PMID 29441826)
- CSF3 protein inhibits the reaction [[Acetaminophen affects glutathione metabolic process] which results in decreased abundance of Glutathione], in Liver (PMID 33882750)
- Curcumin inhibits the reaction [[Acetaminophen affects glutathione metabolic process] which results in decreased abundance of Glutathione], in Liver (PMID 33350580)
- Acetaminophen results in decreased glutathione peroxidase activity, in Liver (PMID 20804811, 28682524, 31777137)
- Acetaminophen results in decreased glutathione peroxidase activity, in Plasma (PMID 20804811)
- Acetaminophen results in decreased glutathione peroxidase activity, in Kidney (PMID 20804811, 31777137)
- Acetaminophen results in decreased glutathione peroxidase activity, in Lung (PMID 20804811)
- Acetaminophen results in decreased glutathione peroxidase activity, in Brain (PMID 20804811)
- Acetaminophen results in decreased glutathione peroxidase activity, in Heart (PMID 20804811)
- Acetaminophen results in decreased glutathione peroxidase activity, in Testis (PMID 20804811)
- Acetylcysteine inhibits the reaction [Acetaminophen results in decreased glutathione peroxidase activity], in Plasma (PMID 20804811)
- Acetylcysteine inhibits the reaction [Acetaminophen results in decreased glutathione peroxidase activity], in Liver (PMID 20804811)
- Acetylcysteine inhibits the reaction [Acetaminophen results in decreased glutathione peroxidase activity], in Kidney (PMID 20804811)
- Acetylcysteine inhibits the reaction [Acetaminophen results in decreased glutathione peroxidase activity], in Lung (PMID 20804811)
- Acetylcysteine inhibits the reaction [Acetaminophen results in decreased glutathione peroxidase activity], in Brain (PMID 20804811)
- Acetylcysteine inhibits the reaction [Acetaminophen results in decreased glutathione peroxidase activity], in Heart (PMID 20804811)
- Acetylcysteine inhibits the reaction [Acetaminophen results in decreased glutathione peroxidase activity], in Testis (PMID 20804811)
- chrysin inhibits the reaction [Acetaminophen results in decreased glutathione peroxidase activity], in Liver (PMID 28682524)
- Curcumin inhibits the reaction [Acetaminophen results in decreased glutathione peroxidase activity], in Plasma (PMID 20804811)
- Curcumin inhibits the reaction [Acetaminophen results in decreased glutathione peroxidase activity], in Liver (PMID 20804811, 33350580)
- Curcumin inhibits the reaction [Acetaminophen results in decreased glutathione peroxidase activity], in Kidney (PMID 20804811)
- Curcumin inhibits the reaction [Acetaminophen results in decreased glutathione peroxidase activity], in Lung (PMID 20804811)
- Curcumin inhibits the reaction [Acetaminophen results in decreased glutathione peroxidase activity], in Brain (PMID 20804811)
- Curcumin inhibits the reaction [Acetaminophen results in decreased glutathione peroxidase activity], in Heart (PMID 20804811)
- Curcumin inhibits the reaction [Acetaminophen results in decreased glutathione peroxidase activity], in Testis (PMID 20804811)
- nobiletin inhibits the reaction [Acetaminophen results in decreased glutathione peroxidase activity], in Liver (PMID 31777137)
- nobiletin inhibits the reaction [Acetaminophen results in decreased glutathione peroxidase activity], in Kidney (PMID 31777137)
- Quercetin inhibits the reaction [Acetaminophen results in decreased glutathione peroxidase activity], in Plasma (PMID 20804811)
- Quercetin inhibits the reaction [Acetaminophen results in decreased glutathione peroxidase activity], in Liver (PMID 20804811)
- Quercetin inhibits the reaction [Acetaminophen results in decreased glutathione peroxidase activity], in Kidney (PMID 20804811)
- Quercetin inhibits the reaction [Acetaminophen results in decreased glutathione peroxidase activity], in Brain (PMID 20804811)
- Quercetin inhibits the reaction [Acetaminophen results in decreased glutathione peroxidase activity], in Lung (PMID 20804811)
- Quercetin inhibits the reaction [Acetaminophen results in decreased glutathione peroxidase activity], in Heart (PMID 20804811)
- Quercetin inhibits the reaction [Acetaminophen results in decreased glutathione peroxidase activity], in Testis (PMID 20804811)
- Acetaminophen results in decreased glutathione transferase activity, in Kidney (PMID 20804811, 26767949)
- Acetaminophen results in decreased glutathione transferase activity, in Plasma (PMID 20804811)
- Acetaminophen results in decreased glutathione transferase activity, in Liver (PMID 20804811)
- Acetaminophen results in decreased glutathione transferase activity, in Lung (PMID 20804811)
- Acetaminophen results in decreased glutathione transferase activity, in Brain (PMID 20804811)
- Acetaminophen results in decreased glutathione transferase activity, in Heart (PMID 20804811)
- Acetaminophen results in decreased glutathione transferase activity, in Testis (PMID 20804811)
- Acetylcysteine inhibits the reaction [Acetaminophen results in decreased glutathione transferase activity], in Plasma (PMID 20804811)
- Acetylcysteine inhibits the reaction [Acetaminophen results in decreased glutathione transferase activity], in Liver (PMID 20804811)
- Acetylcysteine inhibits the reaction [Acetaminophen results in decreased glutathione transferase activity], in Kidney (PMID 20804811)
- Acetylcysteine inhibits the reaction [Acetaminophen results in decreased glutathione transferase activity], in Lung (PMID 20804811)
- Acetylcysteine inhibits the reaction [Acetaminophen results in decreased glutathione transferase activity], in Brain (PMID 20804811)
- Acetylcysteine inhibits the reaction [Acetaminophen results in decreased glutathione transferase activity], in Heart (PMID 20804811)
- Acetylcysteine inhibits the reaction [Acetaminophen results in decreased glutathione transferase activity], in Testis (PMID 20804811)
- Curcumin inhibits the reaction [Acetaminophen results in decreased glutathione transferase activity], in Plasma (PMID 20804811)
- Curcumin inhibits the reaction [Acetaminophen results in decreased glutathione transferase activity], in Liver (PMID 20804811)
- Curcumin inhibits the reaction [Acetaminophen results in decreased glutathione transferase activity], in Kidney (PMID 20804811)
- Curcumin inhibits the reaction [Acetaminophen results in decreased glutathione transferase activity], in Lung (PMID 20804811)
- Curcumin inhibits the reaction [Acetaminophen results in decreased glutathione transferase activity], in Brain (PMID 20804811)
- Curcumin inhibits the reaction [Acetaminophen results in decreased glutathione transferase activity], in Heart (PMID 20804811)
- Curcumin inhibits the reaction [Acetaminophen results in decreased glutathione transferase activity], in Testis (PMID 20804811)
- Quercetin inhibits the reaction [Acetaminophen results in decreased glutathione transferase activity], in Plasma (PMID 20804811)
- Quercetin inhibits the reaction [Acetaminophen results in decreased glutathione transferase activity], in Liver (PMID 20804811)
- Quercetin inhibits the reaction [Acetaminophen results in decreased glutathione transferase activity], in Kidney (PMID 20804811)
- Quercetin inhibits the reaction [Acetaminophen results in decreased glutathione transferase activity], in Lung (PMID 20804811)
- Quercetin inhibits the reaction [Acetaminophen results in decreased glutathione transferase activity], in Brain (PMID 20804811)
- Quercetin inhibits the reaction [Acetaminophen results in decreased glutathione transferase activity], in Heart (PMID 20804811)
- Quercetin inhibits the reaction [Acetaminophen results in decreased glutathione transferase activity], in Testis (PMID 20804811)
- [Plasticizers co-treated with Fungicides, Industrial co-treated with Linuron co-treated with enzacamene co-treated with octylmethoxycinnamate co-treated with Dichlorodiphenyl Dichloroethylene co-treated with butylparaben co-treated with Acetaminophen] affects H3K27me3 modified histone binding, in Chromatin (PMID 34383603)
- [[Plasticizers co-treated with Fungicides, Industrial co-treated with Linuron co-treated with enzacamene co-treated with octylmethoxycinnamate co-treated with Dichlorodiphenyl Dichloroethylene co-treated with butylparaben co-treated with Acetaminophen] affects H3K27me3 modified histone binding] which affects the expression of CRH mRNA, in Chromatin (PMID 34383603)
- [[Plasticizers co-treated with Fungicides, Industrial co-treated with Linuron co-treated with enzacamene co-treated with octylmethoxycinnamate co-treated with Dichlorodiphenyl Dichloroethylene co-treated with butylparaben co-treated with Acetaminophen] affects H3K27me3 modified histone binding] which results in decreased expression of KISS1 mRNA, in Chromatin (PMID 34383603)
- [[Plasticizers co-treated with Fungicides, Industrial co-treated with Linuron co-treated with enzacamene co-treated with octylmethoxycinnamate co-treated with Dichlorodiphenyl Dichloroethylene co-treated with butylparaben co-treated with Acetaminophen] affects H3K27me3 modified histone binding] which results in decreased expression of NR3C1 mRNA, in Chromatin (PMID 34383603)
- [[Plasticizers co-treated with Fungicides, Industrial co-treated with Linuron co-treated with enzacamene co-treated with octylmethoxycinnamate co-treated with Dichlorodiphenyl Dichloroethylene co-treated with butylparaben co-treated with Acetaminophen] affects H3K27me3 modified histone binding] which results in decreased expression of TH mRNA, in Chromatin (PMID 34383603)
- Acetaminophen affects hepatocyte homeostasis, in Hepatocytes (PMID 29441826)
- Amlodipine inhibits the reaction [Acetaminophen affects hepatocyte homeostasis], in Hepatocytes (PMID 29441826)
- [Plasticizers co-treated with Fungicides, Industrial co-treated with Linuron co-treated with enzacamene co-treated with octylmethoxycinnamate co-treated with Dichlorodiphenyl Dichloroethylene co-treated with butylparaben co-treated with Acetaminophen] affects histone H3-K27 trimethylation, in Chromatin (PMID 34383603)
- [Plasticizers co-treated with Fungicides, Industrial co-treated with Linuron co-treated with enzacamene co-treated with octylmethoxycinnamate co-treated with Dichlorodiphenyl Dichloroethylene co-treated with butylparaben co-treated with Acetaminophen] affects histone H3-K4 trimethylation, in Chromatin (PMID 34383603)
- [Plasticizers co-treated with Fungicides, Industrial co-treated with Linuron co-treated with enzacamene co-treated with octylmethoxycinnamate co-treated with Dichlorodiphenyl Dichloroethylene co-treated with butylparaben co-treated with Acetaminophen] affects histone H3-K9 acetylation, in Chromatin (PMID 34383603)
- Acetaminophen affects inflammatory response, in Liver (PMID 22363424)
- Acetaminophen results in increased inflammatory response, in Liver (PMID 29441826)
- Amlodipine inhibits the reaction [Acetaminophen results in increased inflammatory response], in Liver (PMID 29441826)
- Acetaminophen results in decreased lactate dehydrogenase activity, in Liver (PMID 20804811)
- Acetaminophen results in increased lactate dehydrogenase activity, in Serum (PMID 33350580)
- Acetaminophen results in increased lactate dehydrogenase activity, in Plasma (PMID 20804811)
- Acetylcysteine inhibits the reaction [Acetaminophen results in decreased lactate dehydrogenase activity], in Liver (PMID 20804811)
- Acetylcysteine inhibits the reaction [Acetaminophen results in increased lactate dehydrogenase activity], in Plasma (PMID 20804811)
- Curcumin inhibits the reaction [Acetaminophen results in decreased lactate dehydrogenase activity], in Liver (PMID 20804811)
- Curcumin inhibits the reaction [Acetaminophen results in increased lactate dehydrogenase activity], in Plasma (PMID 20804811)
- Curcumin inhibits the reaction [Acetaminophen results in increased lactate dehydrogenase activity], in Serum (PMID 33350580)
